MNXR104458: Sulfite transport via ABC system (periplasm)

Reaction: H(+) (MNXM1) [side 1] + ADP (MNXM40333) [side 1] + sulfite (MNXM726339) [side 1] + phosphate (MNXM9) [side 1] = ATP (MNXM3) [side 1] + sulfite (MNXM726339) [side 2] + H2O (WATER) [side 1]
Mass and charge balanced. Transport between compartments.
Compounds:
- H(+) (MNXM1; mnx:PROTON), H, charge 1, SMILES [H+]
- ADP (MNXM40333; chebi:456216), C10H12N5O10P2, charge -3, SMILES NC1=NC=NC2=C1N=CN2[C@@H]1O[C@H](COP(=O)([O-])OP(=O)([O-])[O-])[C@@H](O)[C@H]1O
- sulfite (MNXM726339; chebi:17359), O3S, charge -2, SMILES O=S([O-])[O-]
- phosphate (MNXM9; chebi:43474), HO4P, charge -2, SMILES [H]OP(=O)([O-])[O-]
- ATP (MNXM3; chebi:30616), C10H12N5O13P3, charge -4, SMILES NC1=NC=NC2=C1N=CN2[C@@H]1O[C@H](COP(=O)([O-])OP(=O)([O-])OP(=O)([O-])[O-])[C@@H](O)[C@H]1O
- H2O (WATER; mnx:WATER), H2O, charge 0, SMILES [H]O[H]

The same reaction in each source database:
- BiGG SO3abcpp (Sulfite transport via ABC system (periplasm)): ADP C10H12N5O10P2 [cytosol] + H+ [cytosol] + Phosphate [cytosol] + Sulfite [cytosol] = ATP C10H12N5O13P3 [cytosol] + H2O H2O [cytosol] + Sulfite [periplasm]
